Cardioprotective effect of CAPE-oNO2
Cardioprotection of CAPE-oNO2 against myocardial ischemia/reperfusion induced ROS generation via regulating the SIRT1/eNOS/NF-κB pathway in vivo and in vitro. Dejuan Li, et al. Redox Biol. 2018 May;15:62-73. PMC5725281, F9

Cardioprotective effect of CAPE-oNO2. CAPE-oNO2 ameliorated MIRI by suppressing the oxidative stress, inflammatory response, fibrosis and necrocytosis via the SIRT1/eNOS/NF-κB pathway. IR, ischemia/reperfusion; HR, hypoxia/reoxygenation; L-NAME, eNOS inhibitor Nω-nitro-L-arginine methyl ester; NAM, SIRT1 inhibitor nicotinamide; CAPE, caffeic acid phenethyl ester; oNO2, caffeic acid o-nitro phenethyl ester.

Possible Homo sapiens genes, matched automatically to the figure's text: SIRT1, NRF1, SMAD2, SMAD3, BAX, SOD1
